Protein: RORA (RAR related orphan receptor A)
Organism: Homo sapiens
Source: PhosphoSitePlus regulatory sites
Protein type: DNA-binding; Nuclear receptor
UniProt: P35398

Modified sites with a known effect (6):
- S35 phosphorylation: ETPLNQEsARKSEPP | function: molecular association, regulation | process: cell motility, altered; cell growth, altered | protein binding: CTNNB1 (induced) | other binding: DNA (induced) | note: downregulates the Wnt signaling | PMID 20122401
- R37 dimethylation: PLNQESArKSEPPAP | function: protein degradation | note: PRMT5 is involved in RORa degradation by regulating ITCH binding R37A (mutant) | PMID 36114756
- S100 phosphorylation: CKGFFRRsQQSNATY | domain zf-C4 | function: molecular association, regulation; intracellular localization | process: transcription, induced | other binding: DNA (induced) | PMID 30025153; 32686824; 34157297
- T128 phosphorylation: PGEAEPLtPTYNISA | function: activity, inhibited | process: transcription, inhibited | other binding: DNA (disrupted) | PMID 17512500
- K240 sumoylation: GLDINGIkPEPICDY | process: transcription, induced | PMID 19041634
- K441 ubiquitylation: SWLQEKVkIEKLQQK | domain Hormone_recep | function: protein degradation | note: PRMT5 is involved in RORa degradation by regulating ITCH binding R37A (mutant) | PMID 36114756
